degP
Escherichia coli K-12 MG1655, RegulonDB 14.5

Location: 180884-182308, forward strand
Promoter sequences: the transcription start is the capital letter

Genes in order:
1. degP (b0161): periplasmic serine endoprotease DegP

Transcription units:
- degP, from promoter degPp (sigma24), start -39 from degP, sequence tttaccttttgcagaaactttagttcggaacttcaggctataaaacgaatctgaagaacaCagcaattttgcgttatctgt; activated by CpxR-phosphorylated; repressed by H-NS. Strong evidence, PMID 18710431, 16952953, 17426813.
